L-lysine biosynthesis via DAP pathway in Methanocorpusculum labreanum (strain ATCC 43576 / DSM 4855 / Z)

Class: Amino-acid biosynthesis

Sub-pathway: (S)-tetrahydrodipicolinate from L-aspartate
Step 3 of 4: 4-hydroxy-tetrahydrodipicolinate synthase, gene dapA (Mlab_0530), UniProt A2SQU8, EC 4.3.3.7
  L-aspartate 4-semialdehyde + pyruvate = (2S,4S)-4-hydroxy-2,3,4,5-tetrahydrodipicolinate + H2O + H(+) [RHEA:34171]
  Location: Cytoplasm
  Function: Catalyzes the condensation of (S)-aspartate-beta-semialdehyde [(S)-ASA] and pyruvate to 4-hydroxy-tetrahydrodipicolinate (HTPA).
  Evidence for the pathway: by sequence model
Step 4 of 4: 4-hydroxy-tetrahydrodipicolinate reductase, gene dapB (Mlab_0529), UniProt A2SQU7, EC 1.17.1.8
  (S)-2,3,4,5-tetrahydrodipicolinate + NAD(+) + H2O = (2S,4S)-4-hydroxy-2,3,4,5-tetrahydrodipicolinate + NADH + H(+) [RHEA:35323]
  (S)-2,3,4,5-tetrahydrodipicolinate + NADP(+) + H2O = (2S,4S)-4-hydroxy-2,3,4,5-tetrahydrodipicolinate + NADPH + H(+) [RHEA:35331]
  Location: Cytoplasm
  Evidence for the pathway: by sequence model
